Pathway figure: Inflammatory Mediators, Macrophages, and Neutrophils in Glioma Maintenance and Progression: Mechanistic Understanding and Potential Therapeutic Applications
Paper: Role of Inflammatory Mediators, Macrophages, and Neutrophils in Glioma Maintenance and Progression: Mechanistic Understanding and Potential Therapeutic Applications. Abdul Samad Basheer, et al. Cancers (Basel). 2021 Aug;13(16):4226. PMC8393628, F2
Text mining of the figure suggests these Homo sapiens genes: HGF, REL, 108348016, MKKS, MYC, BAX, PSD, MTOR, PTEN, UNG, 100187907, TRAF6, EGFR
Text mining of the figure suggests these Mus musculus genes: Hgf, Rel, Os, Mkks, Myc, Bax, Psd, Ps, Mtor, lt, Poo, Pten, cy, Ung, Traf6, asa, Egfr, tu

Caption: Representation of the key signaling pathways involved in the inflammation-induced glioma genesis. (A) NF-κB pathway; (B) JAK/STAT pathway; (C) MAP Kinase pathway; (D) PI3K/Akt/mTOR pathway; (E) TLRs pathway. NF-κB: Nuclear factor kappa-light-chain-enhancer of activated B cells; JAK/STAT: Janus kinase-signal transducer and activator of transcription; MAPK: Mitogen-activated protein kinase; PI3K/Akt/mTOR: Phosphatidylinositol-3-kinase-mammalian target of rapamycin; TLRs: Toll-like receptors; IL-1β, -4, -6, -13, -22: interleukins-1β, -4, -6, -13, -22; CXCL-12: chemokine (C-X-C motif) ligand-12; TNF- α: tumor necrosis factor- α; COX-2: cyclooxygenase-2; PDGF: platelet-derived growth factor; TGF β: transforming growth factor β; HGF: hepatocyte growth factor; OS: oxidative stress; TROY: tumor necrosis factor receptor superfamily member 19; pSTAT3: phosphorylated signal transducer and activator of transcription 3; GDNF: glial cell-derived neurotrophic factor; Iκβα: inhibitor of kappa B alpha; EGFR: epidermal growth factor receptor; ERK: extracellular signal-regulated kinase; JNK: c-Jun N-terminal kinase; VEGF: vascular endothelial growth factor; MMPs: matrix metalloproteinases; Bax/Bcl-2: Bcl-2-associated X protein, B-cell lymphoma 2; AP-1: activator protein-1; IGFs: insulin-like growth factors; LPS: lipopolysaccharide; PI3K: phosphoinositide 3 kinase; Akt: protein kinase B; PDK: 3-phosphoinositide-dependent kinase 1; PIP2/3: phosphatidylinositol-4, 5-bisphosphate/ phosphatidylinositol-3, 4, 5-triphosphate; mTORC1/mTORC2: mechanistic target of rapamycin complex 1 and 2; TSC1/2: tuberous sclerosis complex 1/2; PTEN: phosphatase and tensin homolog: RTK: receptor tyrosine kinase; Rheb: Ras homolog enriched in brain; CD14: cluster of differentiation 14; MD2: myeloid differentiation factor 2; MyD88: myeloid differentiation factor 88; TIRAP: TIR-containing adaptor protein; TRIF: Toll/IL-1R domain-containing adapter inducing interferon-β; TRAF6, -3: TNF receptor-associated factor 6, -3; TRAM: TRIF-related adaptor molecule; RIP1: receptor-interacting protein 1; TAB-1, 2/3: TAK1-binding protein-1, 2/3; TAK1: TGF-β-activated kinase; TRADD: TNF receptor type 1-associated DEATH domain protein; IGF-1: insulin growth factor-1; CREB: cAMP response element binding protein; IRF3: interferon regulatory factor 3.
